# PLIN3
Type: protein
Organism: Homo sapiens
Identifier: O60664
Protein name: Perilipin-3

Targets:
PLIN3 up-regulates the activity of IGF2R by relocalization. PMID 9590177
PLIN3 up-regulates the activity of M6PR by relocalization. PMID 9590177